Automatic matches of the figure's words to Homo sapiens gene names (unchecked): EGF, RELB, LTB
Automatic matches of the figure's words to Mus musculus gene names (unchecked): Egf, Relb, Ltb

Caption: Schematic diagram of the canonical and non-canonical NF-κB signaling pathway. In the canonical pathway, on the left, the binding of epidermal growth factor (EGF), tumor necrosis factor-α (TNF-α), interleukin-1 (IL-1) and lipopolysaccharides (LPS) to their respective receptors lead to the phosphorylation of inhibitor of κB (IκB)-kinase β (IKKβ) in the IKK complex, which in turn phosphorylates IκBα, culminating in its polyubiquitination and proteasomal degradation. The free NF-κB homo- or heterodimers, in this case p65/p50, then translocate into the nucleus to bind to κB motif and promote target gene transcription. The non-canonical pathway, on the right, is activated by the binding of lymphtoxin β (LTβ), CD40 ligand (CD40L), and B-cell activating factor (BAFF) to their respective receptors, causing IKKα dimers phosphorylation by the NF-κB-inducing kinase (NIK). Phosphorylation of p100 by activated IKKα initiates proteasomal processing of p100 N-terminal to form p52. The p52/RelB heterodimers can then undergoes nuclear translocation and modulates the gene transcription of pro-inflammatory cytokines in a feedback-loop way.
Paper: Potential Molecular Biomarkers of Vestibular Schwannoma Growth: Progress and Prospects. Yu Zhang, et al. Front Oncol. 2021;11:731441. PMC8503266, F3
Pathway figure: Molecular Biomarkers of Vestibular Schwannoma Growth: Progress and Prospects
